Copper ions transport and function in cells
Copper Homeostasis, Emerging Central Players in Cancer Immunotherapy. Chengxin Chen, et al. J Cell Mol Med. 2025 Oct;29(19). PMC12516233, F4

Copper ions transport and function in cells. Copper ions are transported into the cell via the membrane channel protein CTR1 after reduction by steap4 at the cell membrane. Within the cell, they are transported out of the membrane via vesicles or ATP7B. Some intracellular copper ions are transported toward the Golgi for storage via ATP7A/B. Most of the copper ions then function in the cytoplasm in combination with metabolic enzymes. Copper ions in mitochondria are involved in the synthesis of DLAT and the structural stability of iron–sulfur proteins, which in turn affects energy metabolism. ATOX1 carries copper ions to the nucleus and is involved in the activation of various signalling pathways

Possible Homo sapiens genes, matched automatically to the figure's text: ATP7A, SOD1, ATP7B, ATOX1, DLAT, FDX1, FES, CCS
